Curated chemical-gene interactions, Comparative Toxicogenomics Database
Organism: Homo sapiens

The compound affects the expression of mRNA:
- MIR142, MIR152, MIR193A, MIR323A, MIR335, MIR494, MIR99B (PMID 27611787)

The compound results in increased expression of protein:
- IL18 (PMID 16100009)

Compound: Zirconium (MeSH D015040)
